Automatic matches of the figure's words to Homo sapiens gene names (unchecked): SMAD2, SMAD3, SMAD4, SMAD7, SMAD6, SMAD5, SMAD1
Automatic matches of the figure's words to Mus musculus gene names (unchecked): Smad2, Smad3, Smad4, Smad7, Smad6, Smad5, Smad1

Caption: Transforming growth factor-β/mothers against decapentaplegic homolog 4 and bone morphogenetic protein/mothers against decapentaplegic homolog signaling pathways. Activated transforming growth factor-β (TGF-β) ligands or bone morphogenetic protein ligands bind to type II receptor (TβRII) on the cell membrane and recruit type I receptors (TβRI), forming receptor complexes (TβRI and TβRII). Phosphorylated receptor complexes phosphorylate mothers against decapentaplegic homolog (Smad)2/3 and Smad1/5/8 (R-Smads). Smad4 (Co-Smad) binds with R-Smads to form two different complexes (Smad4/Smad2/3 and Smad4/Smad1/5/8). The heteromeric complexes are translocated to the nucleus, where they regulate the expression of specific genes. Smad6 and Smad7 (I-Smads), which are typically located in the nucleus, can enter the cytoplasm upon activation and regulate the transcriptional activity of the TGF-β signaling pathway. Smad6 mainly competes with R-Smads for binding Smad4 to inhibit transcriptional activity, while Smad7 inhibits transcriptional activity mostly by preventing the phosphorylation of R-Smads. BMP: Bone morphogenetic protein; TFs: Transcription factors; Smad1-8: Mothers against decapentaplegic homolog 1-8; TGF-β: Transforming growth factor-β.
Paper: Multiple roles of mothers against decapentaplegic homolog 4 in tumorigenesis, stem cells, drug resistance, and cancer therapy. Chuan-Jing Dai, et al. World J Stem Cells. 2022 Jan 26;14(1):41-53. PMC8788178, F2
Pathway figure: Multiple roles of mothers against decapentaplegic homolog 4 in tumorigenesis, stem cells, drug resistance, and cancer therapy
